Transport systems of one family in the Transporter Classification Database (Transmembrane 1-electron transfer carriers).

Type IV pilus assembly protein, PilA, of 161 aas and 1 N-terminal TMS. It may play a role iin cable-type eletron transfer, but this is not certain (Ptushenko 2020).
  Example: PilA of Candidatus Electrothrix marina
  Substrates: electron
  Protein: RWX50390

This is The Bacterial Cable Electron Conduction (BEC) Family (TC 5.B.15).